GPR34
Organism: Homo sapiens
Identifier: Q9UPC5
Protein name: Probable G protein-coupled receptor 34

Regulation collected from pathway and interaction resources:
- hsa-miR-4646-5p targets the mRNA of GPR34 [miRTarBase; PMID 33875796]
- 42607474 acts on GPR34 [Guide2Pharma; PMID 16460680, 22343749]

Intercellular roles and location: cell surface, extracellular, plasma membrane, plasma membrane transmembrane, receptor, transmembrane